RPLP2: pathway-derived functional interactions
Reactome functional interaction network. Organism: Homo sapiens.

RPLP2 acts on [catalysis, same complex, shared input] EEF1A1.
RPLP2 acts on [catalysis] EIF2S1, EIF2S2, EIF2S3.
RPLP2 acts on and is acted on by [catalysis, same complex, shared input] FAU, RPL10, RPL10A, RPL11, RPL12, RPL13, RPL13A, RPL14, RPL15, RPL17, RPL18, RPL18A, RPL19, RPL21, RPL22, RPL23, RPL23A, RPL24, RPL26, RPL27, RPL27A, RPL28, RPL29, RPL3, RPL30, RPL31, RPL32, RPL34, RPL35, RPL35A, RPL36, RPL36A, RPL37, RPL37A, RPL38, RPL39, RPL4, RPL41, RPL5, RPL6, RPL7, RPL7A, RPL8, RPL9, RPLP0, RPLP1, RPS10, RPS11, RPS12, RPS13, RPS14, RPS15, RPS15A, RPS16, RPS17, RPS18, RPS19, RPS2, RPS20, RPS21, RPS23, RPS24, RPS25, RPS26, RPS27, RPS27A, RPS28, RPS29, RPS3, RPS3A, RPS4X, RPS4Y1, RPS5, RPS6, RPS7, RPS8, RPS9, RPSA, UBA52.
RPLP2 is acted on by [activation] DNAJC3, GRSF1.
RPLP2 is acted on by [catalysis, same complex, shared input] SECISBP2.
RPLP2 is acted on by [catalysis] SEC11A, SEC11C, SPCS1, SPCS2, SPCS3.
RPLP2 is functionally linked, without direction, to [same complex, shared input] CASC3, DDOST, EEFSEC, EIF4A3, EIF4G1, EIF5B, ETF1, GSPT1, GSPT2, IMPACT, MAGOH, MAGOHB, NCBP1, NCBP2, PABPC1, PPP2CA, PPP2R1A, PPP2R2A, RBM8A, RNPS1, RPN1, RPN2, SEC61B, SEC61G, SMG1, SMG5, SMG6, SMG7, SMG8, SMG9, SRP14, SRP19, SRP54, SRP68, SRP72, SRP9, SRPRA, SRPRB, SSR1, SSR2, SSR3, SSR4, TRAM1, UPF1, UPF2, UPF3A, UPF3B.
RPLP2 is functionally linked, without direction, to [same complex] EIF2AK4, GCN1.
RPLP2 is functionally linked, without direction, to [shared input] DCP1A, EEF2, EIF1AX, PNRC2.